Regulated entity: ASCC2
Type: protein
Organism: Homo sapiens
Identifier: Q9H1I8
Protein name: Activating signal cointegrator 1 complex subunit 2

Curated causal relations that act on it:
1. SMURF1 (E3 ubiquitin-protein ligase SMURF1) acts, with unknown effect, on ASCC2 by ubiquitination.
  Evidence (PMID 20804422; in vitro): Recombinant proteins were used to profile substrate ubiquitination by the Smurf1 ubiquitin ligase on a global scale using protein microarrays. T Proteins ubiquitinated on the protein microarray were confirmed as potential substrates of the Smurf1 activity using an off chip in vitro ubiquitination assay.